Curated chemical-gene interactions, Comparative Toxicogenomics Database
Organism: Danio rerio

Effects on cell and tissue processes:
- [4-bromo-2-(4-chlorophenyl)-5-(trifluoromethyl)-1H-pyrrole-3-carbonitrile affects carbohydrate metabolic process] which results in decreased abundance of the compound, in Embryo, Nonmammalian (PMID 33027873)

Compound: Glucuronic Acid (MeSH D020723)
